Equation: uridine(65) in tRNA = pseudouridine(65) in tRNA
Participants:
- uridine(65) in tRNA: GENERIC:10103; reactive part UMP residue (CHEBI:65315, position 65)
- pseudouridine(65) in tRNA: GENERIC:10104; reactive part psi-uridine residue (CHEBI:65314, position 65)
Reaction SMILES (left to right): *O[C@H]1[C@@H](O)[C@H](N2C=CC(=O)NC2=O)O[C@@H]1COP(*)(=O)[O-]>>*O[C@H]1[C@@H](O)[C@H](C2=CNC(=O)NC2=O)O[C@@H]1COP(*)(=O)[O-]
Status: approved, chemically balanced.
Specific form of: a uridine in tRNA = a pseudouridine in tRNA (RHEA:54572)

Enzymes curated in Swiss-Prot (14 proteins, 14 organisms):
- Escherichia coli (strain K12): truC (P0AA41; experimental; PMID:11720289)
- Escherichia coli O157:H7: truC (Q8X6T6)
- Escherichia coli O6:H1 (strain CFT073 / ATCC 700928 / UPEC): truC (Q8FEF9)
- Haemophilus ducreyi (strain 35000HP / ATCC 700724): truC (P59840)
- Haemophilus influenzae (strain ATCC 51907 / DSM 11121 / KW20 / Rd): truC (P44197)
- Pasteurella multocida (strain Pm70): truC (Q9CNF3)
- Pectobacterium carotovorum subsp. carotovorum (Erwinia carotovora subsp. carotovora): truC (Q47417)
- Salmonella typhi: truC (Q8Z439)
- Salmonella typhimurium (strain LT2 / SGSC1412 / ATCC 700720): truC (Q8ZMD5)
- Shigella flexneri: truC (P0AA42)
- Vibrio cholerae serotype O1 (strain ATCC 39315 / El Tor Inaba N16961): truC (Q9KTL4)
- Vibrio parahaemolyticus serotype O3:K6 (strain RIMD 2210633): truC (Q87MD4)
- Vibrio vulnificus (strain CMCP6): truC (Q8DBG5)
- Yersinia pestis: truC (Q8ZH72)

Literature: PMID:11720289

Enzyme classification: EC 5.4.99.26, tRNA pseudouridine(65) synthase
Gene Ontology function: GO:0160149 tRNA pseudouridine(65) synthase activity
Cross-references: EcoCyc RXN-11840; MetaCyc RXN-11840
Rhea entry RHEA:42536.
